A compound

Properties
* Formula: C15H24O
* Exact mass: 220.1827
* Mol weight: 220.35

Name of this compound: Alismol
KEGG compound C17462

Cross-references
* CAS: 87827-55-2
* PubChem: 96023810
* ChEBI: 81106
* KNApSAcK: C00020395
* J-GLOBAL: J503.091I
